Fatty acid biosynthesis in Gluconacetobacter diazotrophicus (strain ATCC 49037 / DSM 5601 / CCUG 37298 / CIP 103539 / LMG 7603 / PAl5)

Class: Lipid metabolism

Member: Acyl carrier protein, gene acpP (GDI2942), UniProt A9HRD8
  Location: Cytoplasm
  Function: Carrier of the growing fatty acid chain in fatty acid biosynthesis.
  Evidence for the pathway: by sequence model
